NR2F6 (nuclear receptor subfamily 2, group F, member 6)
Signalling relations curated in SPIKE. Organism: Homo sapiens.

Interacts with: NR2F2 [PMID 10318855]; RARG [PMID 10318855]